OptFlux repository model iSO783: Exchange and demand reactions
Organism: Shewanella oneidensis MR-1
95 reactions.

Boundary reactions, extra_organism, both ways: Cr OH 3; Acetate; N Acetyl D glucosamine; Adenosine; 2 Oxoglutarate; D Alanine; L Alanine; L Arginine; Arsenate; arsenite; L Aspartate; Calcium; Cob I alamin; Chloride; CO2; Co2; Co3; chromate; Cu2; L Cysteine; Cytidine; Deoxyadenosine; Deoxycytidine; Dimethyl sulfide; Dimethyl sulfoxide; Deoxyuridine; Ethanol; Fe2; Fe3; Formate; Formamide; Fumarate; L Glutamine; L Glutamate; gly asp L; Glycine; gly glu L; R Glycerate; Glycolate; Reduced glutathione; H2; Hydrogen peroxide; H2O; Hydrogen sulfide; H; hexadecanoate n C160; Mercury charged 2; L Isoleucine; Indole; myo Inositol hexakisphosphate; 1D myo inositol 1 3 4 5 6 pentakisphosphate; Inosine; K; D Lactate; L Lactate; L Leucine; L Lysine; L Malate; Mg; Mn2; Manganese IV oxide; Molybdate; Sodium; Ammonium; Ni2; NMN; Nitrite; Nitrate; O2; octadecanoate n C180; L Ornithine; Phosphate; Propionate; Putrescine; Pyruvate; L Serine; Sulfite; Sulfate; Succinate; Thiamin; L Threonine; Thymidine; Trimethylamine; Trimethylamine N oxide; L Tryptophan; Thiosulfate; tetradecanoate C140; tetrathionate; L Tyrosine; Uracil; Uranium dioxide UO2; Uridine; Uranyl UO2; L Valine; tungstate.